Organism: Campylobacter jejuni subsp. doylei (strain ATCC BAA-1458 / RM4099 / 269.97)

Sub-pathway: D-alanine from L-alanine
Step 1 of 1: Alanine racemase, gene alr (JJD26997_0907), UniProt A7H3E3, EC 5.1.1.1
  L-alanine = D-alanine [RHEA:20249]
  Cofactors: pyridoxal 5'-phosphate
  Function: Catalyzes the interconversion of L-alanine and D-alanine. May also act on other amino acids.
  Evidence for the pathway: by sequence model

Pathway: D-alanine biosynthesis (amino-acid biosynthesis) in Campylobacter jejuni subsp. doylei (strain ATCC BAA-1458 / RM4099 / 269.97).
